DSE2, Dse2p (Saccharomyces cerevisiae S288c)

Lipid-related gene in the LIPID MAPS Proteome Database (LMP007340). Gene ID 856546. UniProt P38844.

Synonyms: -
Alternate names: Dse2p
Function: Involved in pseudohyphal growth, cell wall metabolism and required for the separation of the mother and daughter cells. {ECO:0000269 PubMed:11309124}.
Induction: Expressed periodically during cell division. Requires ACE2, CBK1, MOB2 and SWI5. Expression is also increased under microgravity conditions. {ECO:0000269 PubMed:11309124, ECO:0000269 PubMed:11747810, ECO:0000269 PubMed:14709718, ECO:0000269 PubMed:16820445}.
Similarity: Belongs to the DSE2 family. {ECO:0000305}.
Subcellular Location: Secreted, cell wall {ECO:0000269 PubMed:11935221}. Membrane {ECO:0000269 PubMed:11935221}; Lipid-anchor, GPI-anchor {ECO:0000269 PubMed:11935221}. Note=GPI-anchored cell wall protein (GPI-CWP).
GO function: glucosidase activity (ISS)
GO process: cell wall organization (IEA); cytokinesis, completion of separation (IMP); metabolic process (ISS); pseudohyphal growth (IMP)
GO component: anchored component of membrane (IEA); extracellular region (IDA); fungal-type cell wall (IDA)
Domains: Daughter-specific expression protein 2